fntb (ZFIN:ZDB-GENE-030131-2220)
GO-CAM causal activity model. Organism: Danio rerio.

Annotated activities:
- fntb acts causally upstream of or within cardiac ventricle development [mutant phenotype: PMID 25517466]